PRR22 (Homo sapiens): relations recorded in Comparative Toxicogenomics Database

PRR22 is affected by N(alpha)-methyl-L-tryptophan [PMID 31054353]; aristolochic acid A [PMID 33212167]; benzo[a]pyrene [PMID 27901495]; butanal [PMID 26079696]; diazinon [PMID 22964155]; dicrotophos [PMID 28302478]; iron dichloride [PMID 35984750]; rotenone [PMID 29955902]; silicon dioxide [PMID 25895662]; sunitinib [PMID 31533062]; temozolomide [PMID 31758290]; valproic acid [PMID 29154799].